MNXR199954: reaction in the MetaNetX namespace

Reaction: 6-aminobenzene-1,2,4-triol + NADP(+) + H2O = 5-aminobenzene-1,3-diol + H(+) + O2 + NADPH
Mass and charge balanced.
Compounds:
- 6-aminobenzene-1,2,4-triol (MNXM1226186; metacycM:CPD-25900), C6H7NO3, charge 0, SMILES NC1=C(O)C(O)=CC(O)=C1
- NADP(+) (MNXM5; chebi:58349), C21H25N7O17P3, charge -3, SMILES NC(=O)C1=CC=C[N+]([C@@H]2O[C@H](COP(=O)([O-])OP(=O)([O-])OC[C@H]3O[C@@H](N4C=NC5=C4N=CN=C5N)[C@H](OP(=O)([O-])[O-])[C@@H]3O)[C@@H](O)[C@H]2O)=C1
- H2O (WATER; mnx:WATER), H2O, charge 0, SMILES [H]O[H]
- 5-aminobenzene-1,3-diol (MNXM1559847; metacycM:CPD-25901), C6H7NO2, charge 0, SMILES NC1=CC(O)=CC(O)=C1
- H(+) (MNXM1; mnx:PROTON), H, charge 1, SMILES [H+]
- O2 (MNXM735438; chebi:15379), O2, charge 0, SMILES O=O
- NADPH (MNXM738702; chebi:57783), C21H26N7O17P3, charge -4, SMILES NC(=O)C1=CN([C@@H]2O[C@H](COP(=O)([O-])OP(=O)([O-])OC[C@H]3O[C@@H](N4C=NC5=C4N=CN=C5N)[C@H](OP(=O)([O-])[O-])[C@@H]3O)[C@@H](O)[C@H]2O)C=CC1
EC numbers: 1.14.13

The same reaction in each source database:
- MetaCyc RXN-23297: 5-aminobenzene-1,3-diol + dioxygen + NADPH + H+ => 6-aminobenzene-1,2,4-triol + H2O + NADP+
